MNXR186581: reaction in the MetaNetX namespace

Reaction: N-Substituted-Amino-Acids (MNXM587854) + an uncharged tRNA (MNXM7850) = N-Substituted-Aminoacyl-tRNA (MNXM740053) + H2O (WATER)
Not balanced or not checked.

The same reaction in each source database:
- ModelSEED rxn45920: H2O + N-Substituted-Aminoacyl-tRNA = H+ + N-Substituted-Amino-Acids + tRNAs
